MNXR186572: reaction in the MetaNetX namespace

Reaction: C30-mycocerosyl-[mycocerosic acid synthase] + H2O = C30 mycocerosate + ACP
Not balanced or not checked.

The same reaction in each source database:
- ModelSEED rxn45906: H2O + C30-mycocerosyl-MAS = H+ + ACP + (2R,4R,6R,8R)-2,4,6,8-tetramethylhexacosanoate
